Organism: Mus musculus
Source: PhosphoSitePlus regulatory sites

Modified sites with a known effect (2):
- S50 phosphorylation: RNRYRDVsPFDHSRI | domain Y_phosphatase | function: phosphorylation; enzymatic activity, induced | process: carcinogenesis, induced; apoptosis, inhibited | note: dephosphorylates CD3Z | PMID 37000627
- S205 phosphorylation: VRESGSLsLEHGPIV | domain Y_phosphatase | function: phosphorylation; enzymatic activity, induced | process: carcinogenesis, induced; apoptosis, inhibited | note: dephosphorylates CD3Z | PMID 37000627

Protein: Ptpn1 (protein tyrosine phosphatase, non-receptor type 1)
Protein type: EC 3.1.3.48; Motility/polarity/chemotaxis; PHOSPHATASE; Phosphatase; Protein phosphatase, tyrosine (non-receptor)
UniProt: P35821
